Schematic drawing of the four upstream molecular signaling pathways of p27 expression that could lead to activation of the unusually long 5'-untranslated region (5'-UTR) (-575) of p27 mRNA by 4-hydroxytamoxifen, dexamethasone and retinoic acids
Upstream molecular signaling pathways of p27(Kip1) expression: Effects of 4-hydroxytamoxifen, dexamethasone, and retinoic acids. Isao Eto. Cancer Cell Int. 2010;10:3-3. PMC2841156, F7

Schematic drawing of the four upstream molecular signaling pathways of p27 expression that could lead to activation of the unusually long 5'-untranslated region (5'-UTR) (-575) of p27 mRNA by 4-hydroxytamoxifen, dexamethasone and retinoic acids. (a) The two upstream molecular signaling pathways of p27 shown in Figure 5a are pathways #1 and #2. The pathway #1 consisted of receptor tyrosine kinases/phosphoinositide 3-kinase/Akt/tuberous sclerosis complex/mammalian target of rapamycin/eukaryotic translation initiation factor 4E (eIF4E) -binding protein 1 (RTKs/PI3K/Akt/TSC/mTOR/4E-BP1). The pathway #2 consisted of 5'-AMP-activated protein kinase (metabolic energy sensor or cellular fuel gauge)/tuberous sclerosis complex/mammalian target of rapamycin/eIF4E-binding protein 1 (AMPK/TSC/mTOR/4E-BP1). (b) In addition to these two pathways, two more upstream molecular signaling pathways of p27 expression were previously identified. They were pathways #3 and #4. The pathway #3 consisted of receptor tyrosine kinases/MAPKs/eIF4E (RTKs/MAPKs/eIF4E). The pathway #4 consisted of global hypomethylation of the 5'-7-methylguanosine (m7G) cap of mRNAs. The specific inhibitors and activators used previously to identify these four pathways are indicated next to each of the four pathways. The results of this study suggested that 4-hydroxytamoxifen used pathway #1 and dexamethasone primarily used pathway #2 to up-regulate the expression of p27. Dexamethasone could also use a portion of pathway #1 secondarily. We also believe, but could not conclude, that 4-hydroxytamoxifen up-regulated the expression of p27 using MAP kinase pathways (Pathway #3 in Figures 5b and 7b). Retinoic acids up-regulated p27 expression without using pathways #1, #2 and #3. We propose a hypothesis that retinoic acids are likely to have used pathway #4 to up-regulate the expression of p27. Abbreviations: see the legend of Figure 5.
